Caption: The signaling pathway of group A streptococcus-induced GSK-3β activation, which leads to increased NF-κB nuclear translocation and upregulation of TNF-α and NO production in macrophages.
Paper: Regulatory Role of GSK-3β on NF-κB, Nitric Oxide, and TNF-α in Group A Streptococcal Infection. Yu-Tzu Chang, et al. Mediators Inflamm. 2013;2013:720689. PMC3603300, Figure 5
Pathway figure: The signaling pathway of group A streptococcus-induced GSK-3B activation, which leads to increased NFKB nuclear translocation and upregulation of TNFA and NO production in macrophages
